MNXR170222: reaction in the MetaNetX namespace

Reaction: a 2'-O-methyluridine in rRNA (MNXM1090744) + S-adenosyl-L-homocysteine (MNXM1102167) = a uridine in rRNA (MNXM1090745) + S-adenosyl-L-methionine (MNXM1363767)
Not balanced or not checked.

The same reaction in each source database:
- Rhea 54152: a uridine in rRNA + S-adenosyl-L-methionine = a 2'-O-methyluridine in rRNA + S-adenosyl-L-homocysteine + H(+)
